MNXR196002: reduced-(S)-usnate:NAD+ oxidoreductase (ether-bond-forming)

Reaction: NADH (MNXM10) + (S)-usnate (MNXM1369158) + H(+) (MNXM1) = 2-Acetyl-6-(3-acetyl-2,4,6-trihydroxy-5-methylphenyl)-3-hydroxy-6- methyl-2,4-cyclohexadien-1-one (MNXM1371630) + NAD(+) (MNXM8)
Mass and charge balanced.
EC numbers: 1.1.1.199 ((S)-usnate reductase)

The same reaction in each source database:
- ModelSEED rxn05084 (reduced-(S)-usnate:NAD+ oxidoreductase (ether-bond-forming); (S)-usnate reductase; L-usnic acid dehydrogenase; R07345): NADH + H+ + (S)-usnate = NAD + 2-Acetyl-6-(3-acetyl-2,4,6-trihydroxy-5-methylphenyl)-3-hydroxy-6- methyl-2,4-cyclohexadien-1-one
